chorismatase
Rhea reaction RHEA:38319

Enzyme classification: EC 3.3.2.13, chorismatase
Equation: chorismate + H2O = (3R,4R)-3,4-dihydroxy-3,4-dihydrobenzoate + pyruvate
Left side:
- chorismate [chorismate(2−)]: CHEBI:29748; formula C10H8O6, charge -2; SMILES C=C(O[C@@H]1C=C(C(=O)[O-])C=C[C@H]1O)C(=O)[O-]
- H2O [water]: CHEBI:15377; formula H2O, charge 0; SMILES O
Right side:
- (3R,4R)-3,4-dihydroxy-3,4-dihydrobenzoate [(3R,4R)-3,4-dihydroxycyclohexa-1,5-diene-1-carboxylate]: CHEBI:75717; formula C7H7O4, charge -1; SMILES O=C([O-])C1=C[C@@H](O)[C@H](O)C=C1
- pyruvate: CHEBI:15361; formula C3H3O3, charge -1; SMILES CC(=O)C(=O)[O-]
Reaction SMILES (left to right): C=C(O[C@@H]1C=C(C(=O)[O-])C=C[C@H]1O)C(=O)[O-].[H]O[H]>>O=C([O-])C1=C[C@@H](O)[C@H](O)C=C1.CC(=O)C(=O)[O-]
Status: approved, chemically balanced.
Cross-references: KEGG R10583; MetaCyc RXN-14939

Enzymes curated in Swiss-Prot (2 proteins, 2 organisms):
- Streptomyces hygroscopicus: fkbO, Chorismatase (Q9KID9; experimental; PMID:21383123, PMID:24036425)
- Streptomyces rapamycinicus (strain ATCC 29253 / DSM 41530 / NRRL 5491 / AYB-994) (Streptomyces hygroscopicus (strain ATCC 29253)): rapK, Chorismatase (Q54305; by similarity)

Literature: PMID:21383123, PMID:24036425
